Alanine and Aspartate Metabolism in Plasmodium vivax Sal-1
Subsystem of iAM_Pv461, a genome-scale metabolic model of Plasmodium vivax Sal-1. It holds 2 reactions and 2 genes.
The model file names no subsystems; reactions are grouped by the subsystem or pathway that their identifiers have in BiGG, VMH, KEGG or MetaCyc, so a group may be only a fragment of its pathway.

- L-Aspartate + ATP + L-Glutamine + H2O -> AMP + L-Asparagine + L-Glutamate + H+ + Diphosphate in the cytosol. Asparagine synthase (glutamine-hydrolysing) (EC 6.3.5.4), encoded by PVX_119585.
- 2-Oxoglutarate + L-Aspartate <-> L-Glutamate + Oxaloacetate in the cytosol. Aspartate transaminase (EC 2.6.1.1), encoded by PVX_003655.